pyruvate fermentation to propanoate I

Source: MetaCyc pathway diagram

Processes:
1. (S)-malate <=> fumarate + H2O
   catalysed by: fumarase; fumarate hydratase; FumC; FumC (inhibited by citrate, tungstate); FumA (needs or is activated by a [4Fe-4S] iron-sulfur cluster) (inhibited by Ag+, superoxide, Hg2+, Cd2+, 2-hydroxy-3-nitropropionate, Zn2+); FumE; FumB (inhibited by superoxide); FumD; fumarase (inhibited by NAD+ [mitochondrial matrix], ATP [mitochondrial matrix], meso-tartrate [mitochondrial matrix])
2. fumarate + MQH2 <=> succinate + MQ
   catalysed by: FRD (FrdA, FrdD, FrdB, FrdC) (needs or is activated by FAD [plasma membrane], a [3Fe-4S] iron-sulfur cluster [plasma membrane], a [2Fe-2S] iron-sulfur cluster [plasma membrane], a [4Fe-4S] iron-sulfur cluster [plasma membrane]) (inhibited by malonate [plasma membrane], pentachlorophenol [plasma membrane], oxaloacetate [plasma membrane], 2-n-heptyl-4-hydroxyquinoline-N-oxide [plasma membrane], a 2-alkyl-dinitrophenol derivative [plasma membrane], a ubiquinol analogue [plasma membrane]); fumarate reductase; fumarate reductase (FrdA, FrdC, FrdB)
3. propanoyl-CoA + succinate <=> succinyl-CoA + propanoate
   catalysed by: succinyl-CoA:acetate CoA-transferase [mitochondrion]; ScpC; propionyl-CoA:succinate CoA transferase [mitochondrial matrix]; propionyl-CoA:succinate CoA transferase
4. succinyl-CoA <=> (R)-methylmalonyl-CoA
   catalysed by: methylmalonyl-CoA mutase (MutB, MutA); ScpA (needs or is activated by adenosylcobalamin) (inhibited by Mn2+, Zn2+); methylmalonyl-CoA mutase; methylmalonyl-CoA mutase [mitochondrion]; methylmalonyl-CoA mutase (methylmalonyl-CoA mutase small subunit, methylmalonyl-CoA mutase large subunit); methylmalonyl-CoA mutase (methylmalonyl-CoA mutase α subunit, methylmalonyl-CoA mutase β subunit); MCM; McmA
5. (R)-methylmalonyl-CoA <=> (S)-methylmalonyl-CoA
   catalysed by: methylmalonyl CoA epimerase; DL-methylmalonyl-CoA racemase (needs or is activated by Mn2+, Fe2+, Co2+, succinyl-CoA) (inhibited by octanoyl-CoA, glutaryl-CoA, Cd2+, Cu2+, acetyl-CoA, propanoyl-CoA, butanoyl-CoA, malonyl-CoA, Zn2+, coenzyme A, EDTA); methylmalonyl-CoA epimerase; methylmalonyl-CoA epimerase [mitochondrial matrix]; Epi
6. (S)-methylmalonyl-CoA + pyruvate <=> oxaloacetate + propanoyl-CoA
   catalysed by: methylmalonyl-CoA carboxyltransferase (methylmalonyl-CoA carboxyltransferase 5S subunit, MmdA, 18840)
7. oxaloacetate + NADH + H+ <=> (S)-malate + NAD+
   catalysed by: malate dehydrogenase; malate dehydrogenase (NAD); Mdh; cytosolic malate dehydrogenase; malate dehydrogenase [mitochondrion]; malate dehydrogenase (NAD) [chloroplast]; mitochondrial malate dehydrogenase [mitochondrial matrix]

Identifier: P108-PWY
